MNXR152621: (3R)-3-hydroxydodecanoyl-[acyl-carrier-protein] hydro-lyase

Reaction: trans-Dodec-2-enoyl-[acp] (MNXM728708) + H2O (WATER) = (R)-3-Hydroxydodecanoyl-[acp] (MNXM733305)
Not balanced or not checked.
Compounds:
- trans-Dodec-2-enoyl-[acp] (MNXM728708; chebi:10725), C12H21OS*, charge 0, SMILES [*]SC(=O)/C=C/CCCCCCCCC
- H2O (WATER; mnx:WATER), H2O, charge 0, SMILES [H]O[H]
- (R)-3-Hydroxydodecanoyl-[acp] (MNXM733305; chebi:325), C12H23O2S*, charge 0, SMILES [*]SC(=O)C[C@H](O)CCCCCCCCC
EC numbers: 2.3.1.-; 2.3.1.85 (fatty-acid synthase system); 2.3.1.86 (fatty-acyl-CoA synthase system); 4.2.1.59 (3-hydroxyacyl-[acyl-carrier-protein] dehydratase)

The same reaction in each source database:
- KEGG R04965 ((3R)-3-hydroxydodecanoyl-[acyl-carrier-protein] hydro-lyase): (3R)-3-Hydroxydodecanoyl-[acyl-carrier protein] <=> trans-Dodec-2-enoyl-[acp] + H2O
